Pathway figure: Model of the YjeE/YeaZ/YgjD essential signal transduction network
Paper: Grasping at Shadows: Revealing the Elusive Nature of Essential Genes  . Tarek Msadek. J Bacteriol. 2009 Aug;191(15):4701-4704. PMC2715705, F2

Caption: Model of the YjeE/YeaZ/YgjD essential signal transduction network. Although preferentially associated with YgjD, YeaZ engages in partner switching in response to an undefined signal, binding with YjeE instead, and free YgjD can then accumulate within the cell. ATP binding or hydrolysis by YjeE is thought to reverse the partner switch, allowing YeaZ to form a complex with YgjD, which is then subjected to proteolysis. The RstB histidine kinase phosphorylates its cognate response regulator RstA, thus activating the expression of a specific set of genes whose identity is still unknown. It remains to be determined whether YgjD is in fact activated through proteolysis or simply degraded, where it acts in the cell or within the RstB/RstA pathway to control essential functions, and how RstA overexpression is able to compensate for the absence of YjeE, YeaZ, or YgjD.
